Caption: Glycine, serine and aspartate pathways. Synthesis of glycine and N5,N10-methylene tetrahydrofolate (N5,N10-CH2-THF) from glucose via the One-Carbon pathway. N5,N10-CH2-THF is further converted to N10-formyl-THF for incorporation into purine rings. Enzymes: 1: Hexokinase (HK); 2: 3-phosphoglycerate dehydrogenase (PHGDH); 3: phosphoserine aminotransferase (PSAT); 4: phosphoserine phosphatase (PSPH); 5: Serine Hydroxymethyltransferase (SHMT).
Paper: Regulation of mammalian nucleotide metabolism and biosynthesis. Andrew N. Lane, et al. Nucleic Acids Res. 2015 Feb 27;43(4):2466-2485. PMC4344498, F4
Pathway figure: Glycine, serine and aspartate pathways
